Receptor: FPR2
Organism: Homo sapiens
Protein name: N-formyl peptide receptor 2

Ligands in cell-cell communication lists:
- ANXA1 (Annexin A1): listed by Baccin 2019 (via LIANA), CellChatDB (via LIANA), CellChatDB v2, CellPhoneDB (via LIANA), CellPhoneDB v5, CellTalkDB, Cellinker (via LIANA), ConnectomeDB2025, Guide to Pharmacology (via LIANA), ICELLNET v2, LRdb, NicheNet v1, NicheNet v2, OmniPath ligrecextra, Pavlicev 2017, Ramilowski 2015, Raredon 2019, connectomeDB2020, iTALK; ANNEXIN signalling; secreted signaling; Signaling by Annexin; ligand-receptor; plasma membrane; secreted ligand; literature supported; stimulation; Chemotaxis; PMID 23230437, 22610094, 12368905, 10882119, 12560218, 16278303, 21042851, 15187149
- SAA1 (Serum amyloid A-1 protein): listed by Baccin 2019 (via LIANA), CellChatDB (via LIANA), CellChatDB v2, CellPhoneDB (via LIANA), CellPhoneDB v5, CellTalkDB, Cellinker (via LIANA), ConnectomeDB2025, Guide to Pharmacology (via LIANA), ICELLNET (via LIANA), ICELLNET v2, LIANA consensus, LRdb, NicheNet v1, NicheNet v2, OmniPath ligrecextra, Ramilowski 2015, connectomeDB2020, iTALK; SAA signalling; secreted signaling; ligand-receptor; secreted ligand; literature supported; stimulation; PMID 22610094, 26130702, 9892621
- APP (Amyloid-beta precursor protein): listed by CellPhoneDB (via LIANA), CellPhoneDB v5, CellTalkDB, Cellinker (via LIANA), ConnectomeDB2025, ICELLNET v2, LIANA consensus, LRdb, NicheNet v1, NicheNet v2, OmniPath ligrecextra, Ramilowski 2015, Raredon 2019, connectomeDB2020, iTALK; Signaling by Amyloid-beta precursor protein; ligand-receptor; plasma membrane; secreted ligand; literature supported; stimulation; Chemotaxis; PMID 11160457, 11316806, 35365641
- CAMP (Cathelicidin antimicrobial peptide): listed by CellPhoneDB (via LIANA), CellTalkDB, Cellinker (via LIANA), ConnectomeDB2025, Guide to Pharmacology (via LIANA), HPMR (via LIANA), LIANA consensus, LRdb, NicheNet v1, NicheNet v2, OmniPath ligrecextra, Ramilowski 2015, connectomeDB2020, iTALK; secreted ligand; literature supported; stimulation; PMID 11015447
- CCL23 (C-C motif chemokine 23): listed by CellPhoneDB v5, Cellinker (via LIANA), ICELLNET (via LIANA), ICELLNET v2, LIANA consensus, NicheNet v1, NicheNet v2, OmniPath ligrecextra; Signaling by Chemokines; ligand-receptor; Chemokine: CC; predicted; PMID 22633458, 29637711
- FAM3D (Protein FAM3D): listed by ConnectomeDB2025, LIANA consensus, NicheNet v2, connectomeDB2020; secreted ligand; PMID 29853563
- MT-RNR2 (Humanin): listed by CellChatDB v2, CellPhoneDB v5, Guide to Pharmacology (via LIANA), OmniPath ligrecextra; ANNEXIN signalling; secreted signaling; Signaling by Humanin; ligand-receptor; stimulation; PMID 15465011, 35365641
- TAFA5 (Chemokine-like protein TAFA-5): listed by CellPhoneDB v5, ConnectomeDB2025, OmniPath ligrecextra; Signaling by TAFA; ligand-receptor; inferred from the human pair; PMID 29138422
- HEBP1 (Heme-binding protein 1): listed by NicheNet v1, NicheNet v2
- Lipoxin A4: listed by MEBOCOST, MetaLinksDB; metabolite receptor; metabolite activation; metabolite binding; score 991; metabolite inhibition
- 15-Epi-lipoxin A4: listed by MEBOCOST; metabolite receptor
- AGT (Angiotensinogen): listed by NicheNet v1; predicted
- ALOX12 (Polyunsaturated fatty acid lipoxygenase ALOX12): listed by OmniPath ligrecextra; PMID 33082511
- ALOX5 (Polyunsaturated fatty acid 5-lipoxygenase): listed by Pavlicev 2017
- ALOX5AP (Arachidonate 5-lipoxygenase-activating protein): listed by Pavlicev 2017
- APLN (Apelin): listed by NicheNet v1; predicted
- APP+BACE1+PSEN1: listed by Baccin 2019 (via LIANA)
- AVP (Vasopressin-neurophysin 2-copeptin): listed by NicheNet v1; predicted
- C3 (Complement C3): listed by NicheNet v1; predicted
- C5 (Complement C5): listed by NicheNet v1; predicted
- CCK (Cholecystokinin): listed by NicheNet v1; predicted
- CCL19 (C-C motif chemokine 19): listed by NicheNet v1; predicted
- CCL20 (C-C motif chemokine 20): listed by NicheNet v1; predicted
- CCL21 (C-C motif chemokine 21): listed by NicheNet v1; predicted
- CCL25 (C-C motif chemokine 25): listed by NicheNet v1; predicted
- CCL27 (C-C motif chemokine 27): listed by NicheNet v1; predicted
- CCL28 (C-C motif chemokine 28): listed by NicheNet v1; predicted
- CCL5 (C-C motif chemokine 5): listed by NicheNet v1; predicted
- CORT (Cortistatin): listed by NicheNet v1; predicted
- CXCL10 (C-X-C motif chemokine 10): listed by NicheNet v1; predicted
- CXCL11 (C-X-C motif chemokine 11): listed by NicheNet v1; predicted
- CXCL12 (Stromal cell-derived factor 1): listed by NicheNet v1; predicted
- CXCL13 (C-X-C motif chemokine 13): listed by NicheNet v1; predicted
- CXCL16 (C-X-C motif chemokine 16): listed by NicheNet v1; predicted
- CXCL2 (C-X-C motif chemokine 2): listed by NicheNet v1; predicted
- CXCL3 (C-X-C motif chemokine 3): listed by NicheNet v1; predicted
- CXCL5 (C-X-C motif chemokine 5): listed by NicheNet v1; predicted
- CXCL6 (C-X-C motif chemokine 6): listed by NicheNet v1; predicted
- CXCL9 (C-X-C motif chemokine 9): listed by NicheNet v1; predicted
- EDN1 (Endothelin-1): listed by NicheNet v1; predicted
- EDN2 (Endothelin-2): listed by NicheNet v1; predicted
- EDN3 (Endothelin-3): listed by NicheNet v1; predicted
- F2 (Prothrombin): listed by NicheNet v1; predicted
- GAL (Galanin peptides): listed by NicheNet v1; predicted
- GAST (Gastrin): listed by NicheNet v1; predicted
- GCG (Pro-glucagon): listed by NicheNet v1; predicted
- GHRL (Appetite-regulating hormone): listed by NicheNet v1; predicted
- GNRH1 (Progonadoliberin-1): listed by NicheNet v1; predicted
- GRP (Gastrin-releasing peptide): listed by NicheNet v1; predicted
- HCRT (Hypocretin neuropeptide precursor): listed by NicheNet v1; predicted
- INSL5 (Insulin-like peptide INSL5): listed by NicheNet v1; predicted
- KISS1 (Metastasis-suppressor KiSS-1): listed by NicheNet v1; predicted
- KNG1 (Kininogen-1): listed by NicheNet v1; predicted
- LXA4 (made or released through ALOX12): listed by CellChatDB v2; LXA4 signalling; non-protein signaling; PMID 33082511
- LXA4 (made or released through ALOX5+ALOX5AP+LTC4S): listed by CellChatDB v2; LXA4 signalling; non-protein signaling; PMID 33082511
- Leukotriene C4: listed by MetaLinksDB; metabolite activation
- LipoxinA4 (made or released through ALOX12): listed by CellPhoneDB v5; Signaling by Lipoxin/Leukotriene; ligand-receptor
- LipoxinA4 (made or released through ALOX5+ALOX5AP+LTC4S): listed by CellPhoneDB v5; Signaling by Lipoxin/Leukotriene; ligand-receptor
- NMB (Neuromedin-B): listed by NicheNet v1; predicted
- NMS (Neuromedin-S): listed by NicheNet v1; predicted
- NMU (Neuromedin-U): listed by NicheNet v1; predicted
- NPB (Neuropeptide B): listed by NicheNet v1; predicted
- NPFF (Pro-FMRFamide-related neuropeptide FF): listed by NicheNet v1; predicted
- NPS (Neuropeptide S): listed by NicheNet v1; predicted
- NPW (Neuropeptide W): listed by NicheNet v1; predicted
- NPY (Pro-neuropeptide Y): listed by NicheNet v1; predicted
- NTS (Neurotensin/neuromedin N): listed by NicheNet v1; predicted
- OXT (Oxytocin-neurophysin 1 proprotein): listed by NicheNet v1; predicted
- PDYN (Proenkephalin-B): listed by NicheNet v1; predicted
- PENK (Proenkephalin-A): listed by NicheNet v1; predicted
- PF4 (Platelet factor 4): listed by NicheNet v1; predicted
- PLAUR (Urokinase plasminogen activator surface receptor): listed by ConnectomeDB2025; PMID 15494526
- PMCH (Pro-MCH): listed by NicheNet v1; predicted
- PNOC (Prepronociceptin): listed by NicheNet v1; predicted
- POMC (Pro-opiomelanocortin): listed by NicheNet v1; predicted
- PPBP (Platelet basic protein): listed by NicheNet v1; predicted
- PPY (Pancreatic polypeptide prohormone): listed by NicheNet v1; predicted
- PROK1 (Prokineticin-1): listed by NicheNet v1; predicted
- PROK2 (Prokineticin-2): listed by NicheNet v1; predicted
- PTGS2 (Prostaglandin G/H synthase 2): listed by Pavlicev 2017
- PYY (Peptide YY): listed by NicheNet v1; predicted
- QRFP (Orexigenic neuropeptide QRFP): listed by NicheNet v1; predicted
- RLN3 (Relaxin-3): listed by NicheNet v1; predicted
- SST (Somatostatin): listed by NicheNet v1; predicted
- TAC1 (Protachykinin-1): listed by NicheNet v1; predicted
- TAC3 (Tachykinin-3): listed by NicheNet v1; predicted
- TRH (Pro-thyrotropin-releasing hormone): listed by NicheNet v1; predicted
- UTS2 (Urotensin-2): listed by NicheNet v1; predicted
- UTS2B (Urotensin-2B): listed by NicheNet v1; predicted
- XCL1 (Lymphotactin): listed by NicheNet v1; predicted
- XCL2 (Cytokine SCM-1 beta): listed by NicheNet v1; predicted